Organism: Homo sapiens
Source: CORUM
Cell line: HeLa cells
Purification: coimmunoprecipitation
Reference: PMID 27799292

Subunits (3):
- CASP10 (caspase 10): Caspase-10
- FADD (Fas associated via death domain): FAS-associated death domain protein
- DNM1L (dynamin 1L): Dynamin-1-like protein

Complex: Caspase-10-SUMO-FADD/Drp1 complex
Synonyms: CASP10-FADD-DNM1L complex
Functions: mitochondrion; necroptotic process
Disease: Disease: ischemic injury
